Characterised fungal biosynthetic genes: beticolin 1 (FunBGCs)

Organism: Cercospora sp. JNU001

Genes, in cluster order
- BTG4 (WAU16864.1; 1791 aa, +): polyketide synthase BTG4

References: PMID 35862137